Regulon: HypR regulon
Species: Hahella chejuensis KCTC 2396
Database: RegPrecise 3
Biological process: Proline and 4-hydrohyproline utilization
Effector: Proline; 4-hydroxyproline
Regulator family: GntR/Others
Regulator locus tag: HCH_03168
Regulog: HypR - Oceanospirillales/Alteromonadales
Regulator type: Transcription factor
Regulation mode: activator (repressor)
Size: 5 genes in 3 operons
Method: comparative genomics reconstruction; positions are relative to the first gene's start codon

Regulated operons:
- hypO. Site: ATTTTATACAAT at -42 (score 4.9). Genes: hypO (HCH_03166): D-amino acid dehydrogenase (EC 1.4.99.1) family protein in hydroxy-L-proline catabolic cluster.
- hypE-hypR. Site: ATTGTATAAAAT at -129 (score 4.9). Genes: hypE (HCH_03167): Proline racemase /4-hydroxyproline epimerase (EC 5.1.1.8); hypR (HCH_03168): Predicted regulator for proline and hydrohyproline utilization, GntR family.
- hypD-related, COG329 (DapA)-hypH-related, COG1012 (PutA). Site: ATTGTATACAAT at -118 (score 5.3). Genes: hypD-related, COG329 (DapA) (HCH_03163): 1-pyrroline-4-hydroxy-2-carboxylate deaminase (EC 3.5.4.22); hypH-related, COG1012 (PutA) (HCH_03162): Aldehyde dehydrogenase (EC 1.2.1.3), possibly ketoglutarate semialdehyde dehydrogenase.
